Ostm1 (MGI:MGI:2655574)
Organism: Mus musculus
Type: Gene Ontology causal activity model

Annotated activities:
- Ostm1 acts causally upstream of or within osteoclast differentiation [mutant phenotype: PMID 12627228]
Other statements:
- Ostm1 (located in cytosol) [direct assay: PMID 12627228]